Caption: Mechanism of infection and life cycle of SARS-CoV-2 in human cells. The spike (S) glycoproteins of SARS-CoV-2 bind to the angiotensin-converting enzyme 2 (ACE2) receptors expressed on the surface of the host cell. This binding facilitates the entry of the virus inside the host cell via an endosomal pathway. Upon its entry, the virus releases its RNA in the cytoplasm. The polyproteins pp1a and pp1ab are then produced by the translation of ORF 1a and ORF1ab. These polyproteins are further cleaved by the proteases, which results in the production of 16 NSPs. The RTC (replication transcription complex) uses the genomic (+) RNA as the template. The genomic (+) RNA produced via the process of replication becomes the new virus particle’s genome. The subgenomic mRNAs produced by transcription are translated into structural proteins, i.e., spike (S), membrane (M), envelope (E), and nucleocapsid (N) proteins, which are responsible for the formation of the viral particle. The S, M, and E proteins enter the ER (endoplasmic reticulum) and the N protein combines with the genomic (+) RNA, forming a nucleoprotein complex. At last, all the viral components are integrated into the ERGIC (ER-Golgi intermediate compartment) and are ultimately released in the extracellular environment through exocytosis.
Paper: Essential functional molecules associated with SARS-CoV-2 infection: Potential therapeutic targets for COVID-19. Keshav Rajarshi, et al. Gene. 2020 Nov 18 ;768:145313-145313. PMC7673215, Fig. 1
Pathway figure: Infection and life cycle of SARS-CoV-2 in human cells
